2-(4-morpholinyl)-8-phenyl-4H-1-benzopyran-4-one (part 4 of 4)
Mus musculus, Comparative Toxicogenomics Database, MeSH C085911

- 2-(4-morpholinyl)-8-phenyl-4H-1-benzopyran-4-one results in decreased cell population proliferation, in Telocytes, Cell Line, Transformed (PMID 31522336)
- 2-(4-morpholinyl)-8-phenyl-4H-1-benzopyran-4-one affects the reaction [ADORA2B protein affects the reaction [[Palmitic Acid affects cellular iron ion homeostasis] which results in increased abundance of Iron]], in Chondrocytes, Cell Line, Tumor (PMID 38174997)
- 2-(4-morpholinyl)-8-phenyl-4H-1-benzopyran-4-one promotes the reaction [[Palmitic Acid affects cellular iron ion homeostasis] which results in increased abundance of Iron], in Chondrocytes, Cell Line, Tumor (PMID 38174997)
- 2-(4-morpholinyl)-8-phenyl-4H-1-benzopyran-4-one affects the reaction [ADORA2B protein affects the reaction [Palmitic Acid results in decreased cellular metabolic process]], in Chondrocytes, Cell Line, Tumor (PMID 38174997)
- 2-(4-morpholinyl)-8-phenyl-4H-1-benzopyran-4-one inhibits the reaction [notoginsenoside R1 inhibits the reaction [triethylene glycol dimethacrylate results in decreased cellular metabolic process]], in Dental Papilla, Cell Line (PMID 33689844)
- 2-(4-morpholinyl)-8-phenyl-4H-1-benzopyran-4-one inhibits the reaction [SMARCA4A protein inhibits the reaction [Glucose results in decreased cellular metabolic process]], in Podocytes, Cell Line, Transformed (PMID 33270355)
- 2-(4-morpholinyl)-8-phenyl-4H-1-benzopyran-4-one results in decreased cellular metabolic process, in Spermatogonia, Cell Line, Transformed (PMID 29169284)
- VEGFC protein inhibits the reaction [2-(4-morpholinyl)-8-phenyl-4H-1-benzopyran-4-one results in decreased cellular metabolic process], in Spermatogonia, Cell Line, Transformed (PMID 29169284)
- 2-(4-morpholinyl)-8-phenyl-4H-1-benzopyran-4-one affects the reaction [Tunicamycin affects the reaction [HRAS protein affects cellular senescence]], in Keratinocytes, Cells, Cultured (PMID 24898257)
- 2-(4-morpholinyl)-8-phenyl-4H-1-benzopyran-4-one inhibits the reaction [[[Silicon Dioxide results in increased abundance of Silicon] which results in increased collagen biosynthetic process] which results in increased abundance of Hydroxyproline], in Lung (PMID 39353502)
- 2-(4-morpholinyl)-8-phenyl-4H-1-benzopyran-4-one inhibits the reaction [Phentermine results in increased conditioned place preference], in Nucleus Accumbens (PMID 26887589)
- 2-(4-morpholinyl)-8-phenyl-4H-1-benzopyran-4-one inhibits the reaction [INS protein results in increased establishment of protein localization to plasma membrane], in 3T3-L1 Cells (PMID 30591588)
- 2-(4-morpholinyl)-8-phenyl-4H-1-benzopyran-4-one inhibits the reaction [[INS protein results in increased establishment of protein localization to plasma membrane] which affects the localization of SLC2A4 protein], in 3T3-L1 Cells (PMID 30591588)
- 2-(4-morpholinyl)-8-phenyl-4H-1-benzopyran-4-one inhibits the reaction [[1-Methyl-3-isobutylxanthine co-treated with Dexamethasone co-treated with INS1 protein] results in increased fat cell differentiation], in 3T3-L1 Cells (PMID 33945810)
- [2-(4-morpholinyl)-8-phenyl-4H-1-benzopyran-4-one inhibits the reaction [[1-Methyl-3-isobutylxanthine co-treated with Dexamethasone co-treated with INS1 protein] results in increased fat cell differentiation]] which results in decreased expression of PPARG protein, in 3T3-L1 Cells (PMID 33945810)
- [2-(4-morpholinyl)-8-phenyl-4H-1-benzopyran-4-one inhibits the reaction [[1-Methyl-3-isobutylxanthine co-treated with Dexamethasone co-treated with INS1 protein] results in increased fat cell differentiation]] which results in decreased phosphorylation of AKT1 protein, in 3T3-L1 Cells (PMID 33945810)
- 2-(4-morpholinyl)-8-phenyl-4H-1-benzopyran-4-one inhibits the reaction [[INS1 protein co-treated with Dexamethasone co-treated with 1-Methyl-3-isobutylxanthine] results in increased fat cell differentiation], in 3T3-L1 Cells (PMID 26972250)
- 2-(4-morpholinyl)-8-phenyl-4H-1-benzopyran-4-one inhibits the reaction [Anthraquinones promotes the reaction [INS1 protein results in increased glucose import]], in Muscle Fibers, Skeletal, Cell Line (PMID 31071387)
- 2-(4-morpholinyl)-8-phenyl-4H-1-benzopyran-4-one inhibits the reaction [Anthraquinones results in increased glucose import], in Muscle Fibers, Skeletal, Cell Line (PMID 31071387)
- 2-(4-morpholinyl)-8-phenyl-4H-1-benzopyran-4-one inhibits the reaction [bisphenol F results in increased glucose import], in RAW 264.7 Cells (PMID 34147605)
- 2-(4-morpholinyl)-8-phenyl-4H-1-benzopyran-4-one inhibits the reaction [mono-(2-ethylhexyl)phthalate results in increased glucose import], in 3T3-L1 Cells, Adipocytes (PMID 31009676)
- 2-(4-morpholinyl)-8-phenyl-4H-1-benzopyran-4-one inhibits the reaction [[mono-(2-ethylhexyl)phthalate results in increased glucose import] which results in increased uptake of Deoxyglucose], in 3T3-L1 Cells, Adipocytes (PMID 31009676)
- 2-(4-morpholinyl)-8-phenyl-4H-1-benzopyran-4-one results in decreased glucose import, in 3T3-L1 Cells, Adipocytes (PMID 31009676)
- [2-(4-morpholinyl)-8-phenyl-4H-1-benzopyran-4-one results in decreased glucose import] which results in decreased uptake of Deoxyglucose, in 3T3-L1 Cells, Adipocytes (PMID 31009676)
- 2-(4-morpholinyl)-8-phenyl-4H-1-benzopyran-4-one results in increased glucose import, in Muscle Fibers, Skeletal, Cell Line (PMID 31071387)
- 2-(4-morpholinyl)-8-phenyl-4H-1-benzopyran-4-one affects the reaction [ADORA2B protein affects the reaction [[Palmitic Acid affects glutathione metabolic process] which results in decreased abundance of Glutathione]], in Chondrocytes, Cell Line, Tumor (PMID 38174997)
- 2-(4-morpholinyl)-8-phenyl-4H-1-benzopyran-4-one inhibits the reaction [rottlerin inhibits the reaction [trimethyltin results in increased glutathione metabolic process]], in Hippocampus (PMID 25895139)
- 2-(4-morpholinyl)-8-phenyl-4H-1-benzopyran-4-one inhibits the reaction [rottlerin inhibits the reaction [[trimethyltin results in increased glutathione metabolic process] which results in decreased abundance of Glutathione]], in Hippocampus (PMID 25895139)
- 2-(4-morpholinyl)-8-phenyl-4H-1-benzopyran-4-one inhibits the reaction [rottlerin inhibits the reaction [[trimethyltin results in increased glutathione metabolic process] which results in increased abundance of Glutathione Disulfide]], in Hippocampus (PMID 25895139)
- 2-(4-morpholinyl)-8-phenyl-4H-1-benzopyran-4-one promotes the reaction [[Palmitic Acid affects glutathione metabolic process] which results in decreased abundance of Glutathione], in Chondrocytes, Cell Line, Tumor (PMID 38174997)
- 2-(4-morpholinyl)-8-phenyl-4H-1-benzopyran-4-one inhibits the reaction [[bisphenol F affects lactate metabolic process] which results in increased abundance of Lactic Acid], in RAW 264.7 Cells, Extracellular Fluid (PMID 34147605)
- 2-(4-morpholinyl)-8-phenyl-4H-1-benzopyran-4-one inhibits the reaction [lipopolysaccharide, Escherichia coli O111 B4 results in increased leukocyte migration involved in inflammatory response], in Mammary Glands, Animal (PMID 38729284)
- forsythiaside promotes the reaction [2-(4-morpholinyl)-8-phenyl-4H-1-benzopyran-4-one inhibits the reaction [lipopolysaccharide, Escherichia coli O111 B4 results in increased leukocyte migration involved in inflammatory response]], in Mammary Glands, Animal (PMID 38729284)
- 2-(4-morpholinyl)-8-phenyl-4H-1-benzopyran-4-one inhibits the reaction [LEPR gene mutant form results in increased lipid catabolic process], in Kidney (PMID 23159718)
- 2-(4-morpholinyl)-8-phenyl-4H-1-benzopyran-4-one inhibits the reaction [SMARCA4A protein inhibits the reaction [[Glucose affects lipid catabolic process] which results in increased abundance of Malondialdehyde]], in Podocytes, Cell Line, Transformed (PMID 33270355)
- 2-(4-morpholinyl)-8-phenyl-4H-1-benzopyran-4-one promotes the reaction [Thioctic Acid results in increased lipid catabolic process], in Adipocytes, 3T3 Cells (PMID 22941773)
- 2-(4-morpholinyl)-8-phenyl-4H-1-benzopyran-4-one affects the reaction [ADORA2B protein affects the reaction [[Palmitic Acid results in increased lipid oxidation] which results in increased abundance of Malondialdehyde]], in Chondrocytes, Cell Line, Tumor (PMID 38174997)
- 2-(4-morpholinyl)-8-phenyl-4H-1-benzopyran-4-one promotes the reaction [[Palmitic Acid results in increased lipid oxidation] which results in increased abundance of Malondialdehyde], in Chondrocytes, Cell Line, Tumor (PMID 38174997)
- 2-(4-morpholinyl)-8-phenyl-4H-1-benzopyran-4-one inhibits the reaction [Dextromethorphan results in increased locomotion involved in locomotory behavior] (PMID 34740715)
- [Wortmannin co-treated with 2-(4-morpholinyl)-8-phenyl-4H-1-benzopyran-4-one] affects melanin biosynthetic process, in Melanocytes, Cell Line, Tumor (PMID 28849034)
- [[Wortmannin co-treated with 2-(4-morpholinyl)-8-phenyl-4H-1-benzopyran-4-one] affects melanin biosynthetic process] which results in increased abundance of Melanins, in Melanocytes, Cell Line, Tumor (PMID 28849034)
- [Wortmannin co-treated with 2-(4-morpholinyl)-8-phenyl-4H-1-benzopyran-4-one] promotes the reaction [[Colforsin affects melanin biosynthetic process] which results in increased abundance of Melanins], in Melanocytes, Cell Line, Tumor (PMID 28849034)
- 2-(4-morpholinyl)-8-phenyl-4H-1-benzopyran-4-one inhibits the reaction [notoginsenoside R1 inhibits the reaction [triethylene glycol dimethacrylate results in increased mitochondrial depolarization]], in Dental Papilla, Cell Line, Mitochondria (PMID 33689844)
- 2-(4-morpholinyl)-8-phenyl-4H-1-benzopyran-4-one inhibits the reaction [imeglimin results in increased mitochondrial DNA replication], in 3T3-L1 Cells, Adipocytes, Mitochondria (PMID 38768776)
- 2-(4-morpholinyl)-8-phenyl-4H-1-benzopyran-4-one inhibits the reaction [puerarin inhibits the reaction [[Dietary Fats co-treated with Dietary Sucrose] results in decreased mitochondrial electron transport, succinate to ubiquinone]], in Mitochondria, Liver (PMID 31273855)
- 2-(4-morpholinyl)-8-phenyl-4H-1-benzopyran-4-one inhibits the reaction [puerarin inhibits the reaction [[Dietary Fats co-treated with Dietary Sucrose] results in decreased mitochondrial genome maintenance]], in Mitochondria, Liver (PMID 31273855)
- 2-(4-morpholinyl)-8-phenyl-4H-1-benzopyran-4-one inhibits the reaction [[notoginsenoside R1 co-treated with triethylene glycol dimethacrylate] results in increased mitophagy], in Dental Papilla, Cell Line, Mitochondria (PMID 33689844)
- 2-(4-morpholinyl)-8-phenyl-4H-1-benzopyran-4-one inhibits the reaction [notoginsenoside R1 results in increased mitophagy], in Dental Papilla, Cell Line, Mitochondria (PMID 33689844)
- 2-(4-morpholinyl)-8-phenyl-4H-1-benzopyran-4-one inhibits the reaction [[notoginsenoside R1 co-treated with triethylene glycol dimethacrylate] results in increased mitophagy by induced vacuole formation], in Dental Papilla, Cell Line, Mitochondria, Vacuoles (PMID 33689844)
- 2-(4-morpholinyl)-8-phenyl-4H-1-benzopyran-4-one inhibits the reaction [[TGFB1 protein affects mitotic cell cycle process] which results in decreased mitotic G2 phase], in Telocytes, Cell Line, Transformed (PMID 31522336)
- 2-(4-morpholinyl)-8-phenyl-4H-1-benzopyran-4-one inhibits the reaction [[TGFB1 protein affects mitotic cell cycle process] which results in increased mitotic S phase], in Telocytes, Cell Line, Transformed (PMID 31522336)
- 2-(4-morpholinyl)-8-phenyl-4H-1-benzopyran-4-one promotes the reaction [[Chalcone analog results in increased positive regulation of oxidoreductase activity] which results in increased NAD(P)H dehydrogenase (quinone) activity], in Hepatocytes, Cell Line, Tumor (PMID 31299238)
- 2-(4-morpholinyl)-8-phenyl-4H-1-benzopyran-4-one affects the reaction [GDF11 protein affects the reaction [[lipopolysaccharide, E coli O55-B5 co-treated with Galactosamine] results in increased necrotic cell death]], in Hepatocytes (PMID 37934488)
- 2-(4-morpholinyl)-8-phenyl-4H-1-benzopyran-4-one inhibits the reaction [AKT activator SC79 inhibits the reaction [1-Methyl-4-phenylpyridinium results in increased negative regulation of cell population proliferation]], in Dopaminergic Neurons, Cells, Cultured (PMID 31342299)
- 2-(4-morpholinyl)-8-phenyl-4H-1-benzopyran-4-one inhibits the reaction [SOD1 protein inhibits the reaction [beta-N-methylamino-L-alanine results in increased negative regulation of cell population proliferation]], in Motor Neurons, Hybrid Cells (PMID 28085149)
- 2-(4-morpholinyl)-8-phenyl-4H-1-benzopyran-4-one inhibits the reaction [SOD1 protein modified form inhibits the reaction [beta-N-methylamino-L-alanine results in increased negative regulation of cell population proliferation]], in Motor Neurons, Hybrid Cells (PMID 28085149)
- 2-(4-morpholinyl)-8-phenyl-4H-1-benzopyran-4-one promotes the reaction [1-Methyl-4-phenylpyridinium results in increased negative regulation of cell population proliferation], in Dopaminergic Neurons, Cells, Cultured (PMID 31342299)
- 2-(4-morpholinyl)-8-phenyl-4H-1-benzopyran-4-one affects negative regulation of glucose import, in Lung, Cell Line, Tumor (PMID 24221993)
- 2-(4-morpholinyl)-8-phenyl-4H-1-benzopyran-4-one results in increased negative regulation of neuroblast proliferation, in Dentate Gyrus (PMID 29129800)
- 2-(4-morpholinyl)-8-phenyl-4H-1-benzopyran-4-one results in increased negative regulation of neuron differentiation, in Dentate Gyrus (PMID 29129800)
- 2-(4-morpholinyl)-8-phenyl-4H-1-benzopyran-4-one affects negative regulation of NF-kappaB transcription factor activity, in Microglia, Cell Line (PMID 24859013)
- 2-(4-morpholinyl)-8-phenyl-4H-1-benzopyran-4-one inhibits the reaction [Drugs, Chinese Herbal inhibits the reaction [Lipopolysaccharides results in increased negative regulation of phosphatidylinositol 3-kinase activity]], in Neocortex (PMID 34874107)
- 2-(4-morpholinyl)-8-phenyl-4H-1-benzopyran-4-one inhibits the reaction [Drugs, Chinese Herbal inhibits the reaction [Lipopolysaccharides results in increased negative regulation of phosphatidylinositol 3-kinase activity]], in Hippocampus (PMID 34874107)
- 2-(4-morpholinyl)-8-phenyl-4H-1-benzopyran-4-one results in increased negative regulation of phosphatidylinositol 3-kinase activity, in Endothelial Cells, Cell Line, Transformed (PMID 26025059)
- 2-(4-morpholinyl)-8-phenyl-4H-1-benzopyran-4-one inhibits the reaction [Drugs, Chinese Herbal inhibits the reaction [Lipopolysaccharides results in increased negative regulation of protein kinase B signaling]], in Neocortex (PMID 34874107)
- 2-(4-morpholinyl)-8-phenyl-4H-1-benzopyran-4-one inhibits the reaction [Drugs, Chinese Herbal inhibits the reaction [Lipopolysaccharides results in increased negative regulation of protein kinase B signaling]], in Hippocampus (PMID 34874107)
- 2-(4-morpholinyl)-8-phenyl-4H-1-benzopyran-4-one inhibits the reaction [SPHK2 protein inhibits the reaction [Bupivacaine results in increased negative regulation of protein kinase B signaling]], in Ganglia, Spinal, Neurons (PMID 38487884)
- 2-(4-morpholinyl)-8-phenyl-4H-1-benzopyran-4-one inhibits the reaction [sulforaphane results in increased negative regulation of protein localization to nucleus], in Myocytes, Cardiac, Cells, Cultured (PMID 29353218)
- 2-(4-morpholinyl)-8-phenyl-4H-1-benzopyran-4-one inhibits the reaction [[sulforaphane results in increased negative regulation of protein localization to nucleus] which affects the localization of FYN protein], in Myocytes, Cardiac, Cells, Cultured (PMID 29353218)
- 2-(4-morpholinyl)-8-phenyl-4H-1-benzopyran-4-one inhibits the reaction [lipopolysaccharide, E coli O55-B5 results in increased nitric oxide biosynthetic process], in Macrophages, Cell Line (PMID 27181634)
- 2-(4-morpholinyl)-8-phenyl-4H-1-benzopyran-4-one affects positive regulation of apoptotic process, in Embryonic Stem Cells, Cell Line (PMID 23143138)
- 2-(4-morpholinyl)-8-phenyl-4H-1-benzopyran-4-one affects positive regulation of apoptotic process, in Neural Stem Cells, Cell Line (PMID 23143138)
- 2-(4-morpholinyl)-8-phenyl-4H-1-benzopyran-4-one inhibits the reaction [echinacoside inhibits the reaction [Dexamethasone results in increased positive regulation of apoptotic process]], in Osteoblasts, Cell Line (PMID 38336255)
- 2-(4-morpholinyl)-8-phenyl-4H-1-benzopyran-4-one promotes the reaction [sodium arsenite affects positive regulation of apoptotic process], in Embryonic Stem Cells, Cell Line (PMID 23143138)
- 2-(4-morpholinyl)-8-phenyl-4H-1-benzopyran-4-one inhibits the reaction [fraxetin inhibits the reaction [Isoflurane results in increased positive regulation of autophagy]], in Hippocampus (PMID 34553399)
- 2-(4-morpholinyl)-8-phenyl-4H-1-benzopyran-4-one inhibits the reaction [erdosteine inhibits the reaction [Cisplatin results in increased positive regulation of cell death]], in Organ of Corti, Epithelial Cells, Cell Line (PMID 26193055)
- 2-(4-morpholinyl)-8-phenyl-4H-1-benzopyran-4-one inhibits the reaction [farrerol inhibits the reaction [tert-Butylhydroperoxide results in increased positive regulation of cell death]], in Macrophages, Cell Line (PMID 26111761)
- 2-(4-morpholinyl)-8-phenyl-4H-1-benzopyran-4-one inhibits the reaction [Lipopolysaccharides results in increased positive regulation of cell death], in Lung, Telocytes, Cell Line, Transformed (PMID 34978009)
- 2-(4-morpholinyl)-8-phenyl-4H-1-benzopyran-4-one inhibits the reaction [Lipopolysaccharides results in increased positive regulation of cell population proliferation], in Lung, Telocytes, Cell Line, Transformed (PMID 34978009)
- 2-(4-morpholinyl)-8-phenyl-4H-1-benzopyran-4-one inhibits the reaction [Toluene 2,4-Diisocyanate results in increased positive regulation of eosinophil extravasation], in Bronchi (PMID 25929181)
- 2-(4-morpholinyl)-8-phenyl-4H-1-benzopyran-4-one inhibits the reaction [sweroside results in increased positive regulation of ERK1 and ERK2 cascade], in Melanocytes, Cells, Cultured (PMID 26051519)
- 2-(4-morpholinyl)-8-phenyl-4H-1-benzopyran-4-one inhibits the reaction [triphenyl phosphate results in increased positive regulation of glucose import], in 3T3-L1 Cells, Adipocytes (PMID 28163246)
- 2-(4-morpholinyl)-8-phenyl-4H-1-benzopyran-4-one inhibits the reaction [Toluene 2,4-Diisocyanate results in decreased positive regulation of macrophage chemotaxis], in Bronchi (PMID 25929181)
- 2-(4-morpholinyl)-8-phenyl-4H-1-benzopyran-4-one results in increased positive regulation of melanin biosynthetic process, in Melanocytes, Cells, Cultured (PMID 26051519)
- 2-(4-morpholinyl)-8-phenyl-4H-1-benzopyran-4-one inhibits the reaction [TGFB1 protein inhibits the reaction [1-Methyl-4-phenylpyridinium results in increased positive regulation of microglial cell activation]], in Brain, Microglia, Cells, Cultured (PMID 26254549)
- 2-(4-morpholinyl)-8-phenyl-4H-1-benzopyran-4-one inhibits the reaction [puerarin results in increased positive regulation of mitochondrial electron transport, NADH to ubiquinone], in Mitochondria, Liver (PMID 31273855)
- 2-(4-morpholinyl)-8-phenyl-4H-1-benzopyran-4-one inhibits the reaction [puerarin inhibits the reaction [[Dietary Fats co-treated with Dietary Sucrose] results in increased positive regulation of NAD metabolic process]], in Liver (PMID 31273855)
- 2-(4-morpholinyl)-8-phenyl-4H-1-benzopyran-4-one inhibits the reaction [puerarin inhibits the reaction [[[Dietary Fats co-treated with Dietary Sucrose] results in increased positive regulation of NAD metabolic process] which results in decreased abundance of NAD]], in Liver (PMID 31273855)
- 2-(4-morpholinyl)-8-phenyl-4H-1-benzopyran-4-one inhibits the reaction [rottlerin inhibits the reaction [trimethyltin results in increased positive regulation of neuron apoptotic process]], in Hippocampus (PMID 25895139)
- 2-(4-morpholinyl)-8-phenyl-4H-1-benzopyran-4-one promotes the reaction [Kainic Acid results in increased positive regulation of neuron apoptotic process], in Hippocampus, Neurons, Cell Line (PMID 29208536)
- 2-(4-morpholinyl)-8-phenyl-4H-1-benzopyran-4-one inhibits the reaction [syringic acid inhibits the reaction [Excitatory Amino Acid Agonists results in increased positive regulation of neuron death]], in Hippocampus (PMID 31586550)
- 2-(4-morpholinyl)-8-phenyl-4H-1-benzopyran-4-one inhibits the reaction [TGFB1 protein inhibits the reaction [1-Methyl-4-phenylpyridinium results in increased positive regulation of neuron death]], in Mesencephalon, Dopaminergic Neurons, Cells, Cultured (PMID 26254549)
- 2-(4-morpholinyl)-8-phenyl-4H-1-benzopyran-4-one inhibits the reaction [Toluene 2,4-Diisocyanate results in increased positive regulation of neutrophil extravasation], in Bronchi (PMID 25929181)
- 2-(4-morpholinyl)-8-phenyl-4H-1-benzopyran-4-one promotes the reaction [Chalcone analog results in increased positive regulation of oxidoreductase activity], in Hepatocytes, Cell Line, Tumor (PMID 31299238)
- 2-(4-morpholinyl)-8-phenyl-4H-1-benzopyran-4-one inhibits the reaction [sweroside results in increased positive regulation of protein kinase B signaling], in Melanocytes, Cells, Cultured (PMID 26051519)
- 2-(4-morpholinyl)-8-phenyl-4H-1-benzopyran-4-one results in decreased positive regulation of protein kinase B signaling, in Melanocytes, Cells, Cultured (PMID 26051519)
- 2-(4-morpholinyl)-8-phenyl-4H-1-benzopyran-4-one inhibits the reaction [Vitamin A results in increased positive regulation of retinoic acid receptor signaling pathway], in Embryo, Mammalian, Fibroblasts, Cell Line (PMID 26820057)
- 2-(4-morpholinyl)-8-phenyl-4H-1-benzopyran-4-one inhibits the reaction [Calcitriol inhibits the reaction [Glucose results in increased protein lipidation]], in Skull, Osteoblasts, Cells, Cultured (PMID 33450223)
- 2-(4-morpholinyl)-8-phenyl-4H-1-benzopyran-4-one inhibits the reaction [Melatonin inhibits the reaction [[nickel chloride results in increased abundance of Nickel] which affects protein lipidation]], in Neurons, Cell Line, Tumor (PMID 35568058)
- 2-(4-morpholinyl)-8-phenyl-4H-1-benzopyran-4-one promotes the reaction [Arsenic Trioxide results in increased protein lipidation], in RAW 264.7 Cells (PMID 33462182)
- 2-(4-morpholinyl)-8-phenyl-4H-1-benzopyran-4-one promotes the reaction [[nickel chloride results in increased abundance of Nickel] which affects protein lipidation], in Neurons, Cell Line, Tumor (PMID 35568058)
- 2-(4-morpholinyl)-8-phenyl-4H-1-benzopyran-4-one affects the reaction [ADORA2B protein affects the reaction [[Palmitic Acid results in increased reactive oxygen species metabolic process] which results in increased abundance of Reactive Oxygen Species]], in Chondrocytes, Cell Line, Tumor (PMID 38174997)
- 2-(4-morpholinyl)-8-phenyl-4H-1-benzopyran-4-one inhibits the reaction [notoginsenoside R1 inhibits the reaction [[triethylene glycol dimethacrylate affects reactive oxygen species metabolic process] which results in increased abundance of Reactive Oxygen Species]], in Dental Papilla, Cell Line, Mitochondria (PMID 33689844)
- 2-(4-morpholinyl)-8-phenyl-4H-1-benzopyran-4-one inhibits the reaction [SMARCA4A protein inhibits the reaction [[Glucose affects reactive oxygen species metabolic process] which results in increased abundance of Reactive Oxygen Species]], in Podocytes, Cell Line, Transformed, Intracellular Space (PMID 33270355)
- 2-(4-morpholinyl)-8-phenyl-4H-1-benzopyran-4-one promotes the reaction [[Palmitic Acid results in increased reactive oxygen species metabolic process] which results in increased abundance of Reactive Oxygen Species], in Chondrocytes, Cell Line, Tumor (PMID 38174997)
- 2-(4-morpholinyl)-8-phenyl-4H-1-benzopyran-4-one results in decreased response to flavonoid, in Liver (PMID 31273855)
- [2-(4-morpholinyl)-8-phenyl-4H-1-benzopyran-4-one results in decreased response to flavonoid] which results in decreased susceptibility to puerarin, in Liver (PMID 31273855)
- 2-(4-morpholinyl)-8-phenyl-4H-1-benzopyran-4-one inhibits the reaction [Simvastatin results in increased response to oxidative stress], in Colon, Cell Line, Tumor (PMID 20883752)
- 2-(4-morpholinyl)-8-phenyl-4H-1-benzopyran-4-one results in decreased response to xenobiotic stimulus, in Heart (PMID 19834332)
- [2-(4-morpholinyl)-8-phenyl-4H-1-benzopyran-4-one results in decreased response to xenobiotic stimulus] which results in decreased susceptibility to 4-(4-(3-adamantan-1-ylureido)cyclohexyloxy)benzoic acid, in Heart (PMID 19834332)
- 2-(4-morpholinyl)-8-phenyl-4H-1-benzopyran-4-one inhibits the reaction [SMARCA4A protein inhibits the reaction [Glucose results in decreased superoxide dismutase activity]], in Podocytes, Cell Line, Transformed (PMID 33270355)
- 2-(4-morpholinyl)-8-phenyl-4H-1-benzopyran-4-one inhibits the reaction [HRAS protein results in increased vacuole organization], in Keratinocytes, Cells, Cultured (PMID 24898257)
- 2-(4-morpholinyl)-8-phenyl-4H-1-benzopyran-4-one inhibits the reaction [PPARD gene mutant form promotes the reaction [HRAS protein results in increased vacuole organization]], in Keratinocytes, Cells, Cultured (PMID 24898257)
